Enolase (gene ENO, UniProt B9KEN0, HMDBP13280); also called 2-phospho-D-glycerate hydro-lyase, 2-phosphoglycerate dehydratase

Organism: Campylobacter lari RM2100
EC: 4.2.1.11
Specific function: Catalyzes the reversible conversion of 2-phosphoglycerate into phosphoenolpyruvate. It is essential for the degradation of carbohydrates via glycolysis.
Domains: Enolase_C (PF00113), Enolase_N (PF03952)

Pathways:
Biosynthesis of amino acids (map01230); Biosynthesis of secondary metabolites (map01110); Carbon metabolism (map01200); glycolysis; Glycolysis / Gluconeogenesis (map00010); Methane metabolism (map00680); Microbial metabolism in diverse environments (map01120); RNA degradation (map03018)

Gene Ontology:
Biological process: glycolysis
Cellular component: extracellular region; phosphopyruvate hydratase complex; cell surface
Molecular function: phosphopyruvate hydratase activity; magnesium ion binding

References:
PMID 18713059